MFT1 (SGD:S000004527)
GO-CAM causal activity model. Organism: Saccharomyces cerevisiae S288C.

Annotated activities:
- MFT1 has molecular adaptor activity [mutant phenotype: PMID 16908536]
- MFT1 acts in transcription elongation by RNA polymerase II [mutant phenotype: PMID 12093753]
- MFT1 acts in mRNA export from nucleus [mutant phenotype: PMID 11979277]
- MFT1 acts in DNA recombination [mutant phenotype: PMID 11060033]
- MFT1 has nucleic acid binding [direct assay: PMID 12093753]
Other statements:
- MFT1 (located in chromosome, telomeric region) [direct assay: PMID 24084588]
- MFT1 (part of THO complex part of transcription export complex) [mutant phenotype: PMID 11979277]
- MFT1 (part of nucleoplasmic THO complex) [mutant phenotype: PMID 11060033]